Zfyve9 (MGI:MGI:2652838)
Organism: Mus musculus
Type: Gene Ontology causal activity model

Annotated activities:
- Zfyve9 has SMAD binding [sequence orthology: GO_REF:0000008]
- Zfyve9 acts causally upstream of or within regulation of transforming growth factor beta receptor signaling pathway [sequence orthology: GO_REF:0000008]
- Zfyve9 has protein binding; input Pml [physical interaction: PMID 15356634]
Other statements:
- Zfyve9 (located in cytoplasm) [sequence orthology: GO_REF:0000008]